Curated chemical-gene interactions, Comparative Toxicogenomics Database
Organism: Mus musculus

Interactions in context:
- the compound binds to and results in increased activity of NR1I2 protein (PMID 33049310)
- the compound binds to and results in increased activity of PPARG protein (PMID 33049310)

Compound: 2,2'-dihydroxy-6,6'-dinaphthyldisulfide (MeSH C018923)
